Reaction: ATP + 1D-myo-Inositol 1,3,4,5,6-pentakisphosphate <-> ADP + Diphosphoinositol tetrakisphosphate (SABIO-RK)

Homo sapiens: inositol-hexakisphosphate kinase (EC 2.7.4.21), IP6K2 (Q9UHH9). Source: The inositol hexakisphosphate kinase family. Catalytic flexibility and function in yeast vacuole biogenesis (PMID 10827188).
  - 1D-myo-Inositol 1,3,4,5,6-pentakisphosphate + ATP => ADP + Diphosphoinositol tetrakisphosphate; recombinant; pH 7, 37 °C; Km(1D-myo-Inositol 1,3,4,5,6-pentakisphosphate) 8.4e-06 ± 1.8e-06 M, concentration(ATP) 0.01 M, Vmax 1.167e-06 ± 1.667e-07 mol s^-1 g^-1, rate const. 0.008 ± 0.001667 s^-1
Mus musculus: inositol-hexakisphosphate kinase (EC 2.7.4.21), Ip6k1 (Q6PD10). Source: The inositol hexakisphosphate kinase family. Catalytic flexibility and function in yeast vacuole biogenesis (PMID 10827188).
  - ATP + 1D-myo-Inositol 1,3,4,5,6-pentakisphosphate => Diphosphoinositol tetrakisphosphate + ADP; tissue brain; recombinant; pH 7, 37 °C; concentration(ATP) 0.01 M, concentration(unknown compound) 0.002 mg/ml, Vmax 4.333e-06 ± 6.667e-07 mol s^-1 g^-1, rate const. 0.01567 ± 0.001833 s^-1, Km(1D-myo-Inositol 1,3,4,5,6-pentakisphosphate) 6.7e-06 ± 1.3e-07 M
Saccharomyces cerevisiae: inositol-hexakisphosphate kinase (EC 2.7.4.21), KCS1 (Q12494). Source: The inositol hexakisphosphate kinase family. Catalytic flexibility and function in yeast vacuole biogenesis (PMID 10827188).
  - 1D-myo-Inositol 1,3,4,5,6-pentakisphosphate + ATP => ADP + Diphosphoinositol tetrakisphosphate; recombinant; pH 7, 37 °C; concentration(unknown compound) 1.3e-05 mg/ml, Km(1D-myo-Inositol 1,3,4,5,6-pentakisphosphate) 1.2e-06 M, Vmax 3.333e-05 mol s^-1 g^-1, concentration(ATP) 0.01 M